Curated lipid reactions of one Drosophila melanogaster enzyme (SwissLipids):

1. 1 Ceramide (d18:0) + 2 [ferrocytochrome b5] + 2 H+ + 1 O2 => 2 [ferricytochrome b5] + 2 H2O + 1 Ceramide (d18:1(4E)) (RHEA:46545)
2. 2 [ferrocytochrome b5] + 1 Ceramide (d20:0) + 2 H+ + 1 O2 => 2 [ferricytochrome b5] + 1 Ceramide (d20:1(4E)) + 2 H2O (RHEA:55801)

Together, these records describe ifc (Sphingolipid delta(4)-desaturase DES1, Q94515), Drosophila melanogaster.